Reaction: PMF [side 1] + formaldehyde [side 2] = PMF [side 2] + formaldehyde [side 1]
Mass and charge balanced. Transport between compartments.

The same reaction in each source database:
- BiGG: H+ [cytosol] + Formaldehyde [periplasm] = Formaldehyde [cytosol] + H+ [periplasm]

Names: Formaldehyde extrusion pp

Source identifiers: BiGG FALDtpp2
MetaNetX MNXR157313
